LY6D (lymphocyte antigen 6 complex, locus D)
Signalling relations curated in SPIKE. Organism: Homo sapiens.

- Interacts with: GRB2 [PMID 17474147]